Enzyme: PNCK
Organism: Homo sapiens
Modification: phosphorylation
Protein name: Calcium/calmodulin-dependent protein kinase type 1B

Substrates and sites (the sources may list a subunit or partner of the modifying enzyme):
EIF4G3: Ser1156 [PhosphoSite, SIGNOR; PMID 22514323]
HSP90AA1: Ser391 [PhosphoSite]; Ser513 [PhosphoSite]; Thr624 [PhosphoSite]; Thr746 [PhosphoSite]
HSP90AB1: Thr89 [PhosphoSite]